Two-step epigenetic Mendelian randomization: a strategy for establishing the causal role of epigenetic processes in pathways to disease.
Two-step epigenetic Mendelian randomization: a strategy for establishing the causal role of epigenetic processes in pathways to disease. Caroline L Relton, et al. Int J Epidemiol. 2012 Feb;41(1):161-176. PMC3304531, F7

Multiple instruments: a potential advantage of a two-step epigenetic Mendelian randomization approach is the exploitation of genetic heterogeneity where multiple instrumental variables can be combined to strengthen causal inference for a role of DNA methylation in the causal pathway between exposure and disease. (A) Genetic heterogeneity might occur when several genes [G1, G2, G3] are robustly associated with the exposure of interest and can be used as separate instruments to interrogate the association of the exposure and DNA methylation. The influence of multiple lipid-altering SNPs might be one example. Collectively, the combination of lipid-altering variants can be used to repeatedly assess the causal relationship between lipid levels and DNA methylation. (B) A multiple instrument approach is also possible in step 2 where several uncorrelated cis-SNPs [Ga, Gb, Gc] might be identified that impact upon DNA methylation at a particular site or across a particular genomic region. These could then be used as separate instruments to interrogate the relationship between methylation and phenotype

Text mining of the figure suggests these Homo sapiens genes: GNAQ, GNAI2, GNAT3, GNAI3, GNAL, GNA15, GNA14, PTPN5, GNAZ, GNAT2, GNAO1, GNAS, GNA11, GNAT1, GNAI1
